Reaction class: C1c-C6a:C6a+*-*+O6a:C1a+O1a-C1a+O6a
KEGG reaction class RC01312 (atom-type changes at the reaction centre, the different atoms and the matched atoms)

Substrate-product pairs:
  Acetate / (S)-Lactate

Reactions:
  (S)-Lactate + Oxygen <=> Acetate + CO2 + H2O (R00319)

Pathways:
  Pyruvate metabolism (rn00620)
  Metabolic pathways (rn01100)

Orthologs:
  lactate 2-monooxygenase [EC:1.13.12.4] (K00467)
